Chloroalkane and chloroalkene degradation in an organism that the file does not name
Subsystem of OptFlux repository model iCyc792, a genome-scale metabolic model of an organism that the file does not name. It holds 2 reactions and 2 genes.
The model file names no subsystems; reactions are grouped by the subsystem or pathway that their identifiers have in BiGG, VMH, KEGG or MetaCyc, so a group may be only a fragment of its pathway.

1. trans-3-Chloro-2-propene-1-ol:NAD+ oxidoreductase, EC 1.1.1.1
   NAD + trans-3-Chloro-2-propene-1-ol <-> NADH + H+ + 3-Chloroallyl aldehyde  (cytosol)
   Genes: (PCC7424_3674) and (PCC7424_5216)

2. cis-3-Chloro-2-propene-1-ol:NAD+ oxidoreductase, EC 1.1.1.1
   NAD + cis-3-Chloro-2-propene-1-ol <-> NADH + H+ + cis-3-Chloroallyl aldehyde  (cytosol)
   Genes: (PCC7424_3674) and (PCC7424_5216)